4-aminobutanoate degradation in Pan paniscus (Pygmy chimpanzee) (Bonobo)

Class: Amino-acid degradation

Member: Succinate-semialdehyde dehydrogenase, mitochondrial, gene ALDH5A1, UniProt Q3MSM4, EC 1.2.1.24
  succinate semialdehyde + NAD(+) + H2O = succinate + NADH + 2 H(+) [RHEA:13217]
  Regulation: Redox-regulated. Inhibited under oxidizing conditions (By similarity).
  Location: Mitochondrion
